Reaction: L-thyroxine (MNXM726865) [side 1] = L-thyroxine (MNXM726865) [side 2]
Mass and charge balanced. Transport between compartments.

The same reaction in each source database:
- BiGG: L-Thyroxine [model boundary] = L-Thyroxine [extracellular]
- BiGG: L-Thyroxine [cytosol] = L-Thyroxine [extracellular]
- Rhea: L-thyroxine(out) = L-thyroxine(in)
- SABIO-RK: L-Thyroxine [inside] <=> L-Thyroxine [outside]
- VMH: L-thyroxine [extracellular] => L-thyroxine [cytosol]

Names: L-Thyroxine exchange; T4 transport via facilitated diffusion

Source identifiers: BiGG EX_thyox__L_e, BiGG THYOXt2, Rhea 71819, SABIO-RK 13549, VMH THYOXt2
MetaNetX MNXR104856
